Regulon: speF regulon
Organism: Rhodopseudomonas palustris CGA009
Source: RegPrecise 3
Regulator type: RNA regulatory element
Size: 1 genes in 1 operons
Method: comparative genomics reconstruction; positions are relative to the first gene's start codon
Biological process: Ornithine degradation
Regulator family: RF00518
Regulog: speF - Rhizobiales

Regulated operons:
- speF. Element: CCTTGCCCAATTTCG... at -467 (score 209). Genes: speF (RPA0870): Ornithine decarboxylase (EC 4.1.1.17) / Arginine decarboxylase (EC 4.1.1.19).
